EC 2.7.7.4: sulfate adenylyltransferase

Reaction catalysed:
- sulfate + ATP + H(+) = adenosine 5'-phosphosulfate + diphosphate
Other names: ATP-sulfurylase; sulfate adenylate transferase; sulfurylase
Comments:
- The human phosphoadenosine-phosphosulfate synthase (PAPS) system is a bifunctional enzyme: ATP sulfurylase, which catalyzes the formation of adenosine 5'-phosphosulfate (APS) from ATP and inorganic sulfate and the second step is catalyzed by the APS kinase portion of 3'-phosphoadenosine 5'-phosphosulfate (PAPS) synthase, which involves the formation of PAPS from enzyme bound APS and ATP.
- This is in contrast to what is found in bacteria, yeasts, fungi and plants, where the formation of PAPS is carried out by two individual polypeptides, EC 2.7.7.4 and EC 2.7.1.25.
Class: Transferases (EC 2.-.-.-) > Transferring phosphorus-containing groups (EC 2.7.-.-) > Nucleotidyltransferases (EC 2.7.7.-)
Rhea reactions: sulfate + ATP + H(+) = adenosine 5'-phosphosulfate + diphosphate (RHEA:18133)
Cofactors recorded on its proteins: Mg(2+) (1)
Pathways recorded on its proteins:
- Sulfur metabolism; hydrogen sulfide biosynthesis; sulfite from sulfate (448)
- Sulfur metabolism; sulfate assimilation (7)
- Antibiotic biosynthesis; mitomycin C biosynthesis (1)

Swiss-Prot proteins (458 in 347 organisms):
- Acaryochloris marina (strain MBIC 11017): sat (B0BZ94)
- Acinetobacter baumannii (strain AYE): cysD (B0V9N5)
- Acinetobacter baumannii (strain SDF): cysD (B0VSD7)
- Acinetobacter baylyi (strain ATCC 33305 / BD413 / ADP1): cysD (Q6FDA0)
- Aeromonas hydrophila subsp. hydrophila (strain ATCC 7966 / DSM 30187 / BCRC 13018 / CCUG 14551 / JCM 1027 / KCTC 2358 / NCIMB 9240 / NCTC 8049): cysD (A0KP36), cysN (A0KP35)
- Aeromonas salmonicida (strain A449): cysD (A4SRG9), cysN (A4SRG8)
- Aeropyrum pernix (strain ATCC 700893 / DSM 11879 / JCM 9820 / NBRC 100138 / K1): sat (Q9YCR4)
- Agrobacterium fabrum (strain C58 / ATCC 33970) (Agrobacterium tumefaciens (strain C58)): cysD (Q7D0L8), cysN (Q8UH69)
- Akkermansia muciniphila (strain ATCC BAA-835 / DSM 22959 / JCM 33894 / BCRC 81048 / CCUG 64013 / CIP 107961 / Muc): cysD (B2URN8)
- Alcanivorax borkumensis (strain ATCC 700651 / DSM 11573 / NCIMB 13689 / SK2): sat (Q0VRM0)
- Aliarcobacter butzleri (strain RM4018) (Arcobacter butzleri): cysD (A8EWR5), cysN (A8EWR6)
- Aliivibrio fischeri (strain ATCC 700601 / ES114) (Vibrio fischeri): cysD (Q5E831), cysN (Q5E830)
- Aliivibrio fischeri (strain MJ11) (Vibrio fischeri): cysD (B5FGJ8), cysN (B5FGJ9)
- Aliivibrio salmonicida (strain LFI1238) (Vibrio salmonicida (strain LFI1238)): cysD (B6ELP2), cysN (B6ELP3)
- Alkalilimnicola ehrlichii (strain ATCC BAA-1101 / DSM 17681 / MLHE-1): cysD1 (Q0A977), cysD2 (Q0A653)
- Allochromatium vinosum (strain ATCC 17899 / DSM 180 / NBRC 103801 / NCIMB 10441 / D) (Chromatium vinosum): sat (O66036)
- Alteromonas mediterranea (strain DSM 17117 / CIP 110805 / LMG 28347 / Deep ecotype): cysN (B4RTW4)
- Aquifex aeolicus (strain VF5): sat/cysC (O67174)
- Arabidopsis thaliana (Mouse-ear cress): APS1 (Q9LIK9), APS2 (Q43870), APS3 (O23324), APS4 (Q9S7D8)
- Archaeoglobus fulgidus (strain ATCC 49558 / DSM 4304 / JCM 9628 / NBRC 100126 / VC-16): sat (O28606)
- Aspergillus clavatus (strain ATCC 1007 / CBS 513.65 / DSM 816 / NCTC 3887 / NRRL 1 / QM 1276 / 107): met3 (A1CJC1)
- Aspergillus fischeri (strain ATCC 1020 / DSM 3700 / CBS 544.65 / FGSC A1164 / JCM 1740 / NRRL 181 / WB 181) (Neosartorya fischeri): met3 (A1D858)
- Aspergillus fumigatus (strain ATCC MYA-4609 / CBS 101355 / FGSC A1100 / Af293) (Neosartorya fumigata): met3 (Q4WWN8)
- Aspergillus nidulans (strain FGSC A4 / ATCC 38163 / CBS 112.46 / NRRL 194 / M139) (Emericella nidulans): met3 (Q12555)
- Aspergillus niger: met3 (Q8NJN1)
- Aspergillus oryzae (strain ATCC 42149 / RIB 40) (Yellow koji mold): met3 (Q8NK83)
- Aspergillus terreus: met3 (P56862)
- Aspergillus terreus (strain NIH 2624 / FGSC A1156): met3 (Q0CC19)
- Azospirillum brasilense: nodP (P28603), nodQ (P28604)
- Azotobacter vinelandii (strain DJ / ATCC BAA-1303): cysD (C1DQ71)
- Bacillus anthracis: sat (Q81T48)
- Bacillus anthracis (strain A0248): sat (C3P517)
- Bacillus anthracis (strain CDC 684 / NRRL 3495): sat (C3L9N5)
- Bacillus cereus (strain 03BB102): sat (C1EMR9)
- Bacillus cereus (strain AH187): sat (B7HKE6)
- Bacillus cereus (strain AH820): sat (B7JGQ4)
- Bacillus cereus (strain ATCC 10987 / NRS 248): sat (Q73B75)
- Bacillus cereus (strain ATCC 14579 / DSM 31 / CCUG 7414 / JCM 2152 / NBRC 15305 / NCIMB 9373 / NCTC 2599 / NRRL B-3711): sat (Q81FZ0)
- Bacillus cereus (strain B4264): sat (B7HHH7)
- Bacillus cereus (strain G9842): sat (B7INB5)
- Bacillus cereus (strain Q1): sat (B9IV12)
- Bacillus cereus (strain ZK / E33L): sat (Q63DV8)
- Bacillus cytotoxicus (strain DSM 22905 / CIP 110041 / 391-98 / NVH 391-98): sat (A7GMW1)
- Bacillus licheniformis (strain ATCC 14580 / DSM 13 / JCM 2505 / CCUG 7422 / NBRC 12200 / NCIMB 9375 / NCTC 10341 / NRRL NRS-1264 / Gibson 46): sat (Q65JT9)
- Bacillus mycoides (strain KBAB4) (Bacillus weihenstephanensis): sat (A9VLJ0)
- Bacillus pumilus (strain SAFR-032): sat (A8FD24)
- Bacillus subtilis (strain 168): sat (O34764), yitA (O06736)
- Bacillus thuringiensis (strain Al Hakam): sat (A0RBN3)
- Bacillus thuringiensis subsp. konkukian (strain 97-27): sat (Q6HLD3)
- Bacillus velezensis (strain DSM 23117 / BGSC 10A6 / LMG 26770 / FZB42) (Bacillus amyloliquefaciens subsp. plantarum): sat (A7Z4H9)
- Bacteroides fragilis (strain ATCC 25285 / DSM 2151 / CCUG 4856 / JCM 11019 / LMG 10263 / NCTC 9343 / Onslow / VPI 2553 / EN-2): cysD (Q5LES4), cysN (Q5LES3)
- Bacteroides fragilis (strain YCH46): cysD (Q64VR0), cysN (Q64VQ9)
- Bacteroides thetaiotaomicron (strain ATCC 29148 / DSM 2079 / JCM 5827 / CCUG 10774 / NCTC 10582 / VPI-5482 / E50): cysD (Q8AAQ0), cysN (Q8AAP9)
- Baumannia cicadellinicola subsp. Homalodisca coagulata: cysD (Q1LTP5)
- Bradyrhizobium sp. (strain BTAi1 / ATCC BAA-1182): cysD (A5E8X6)
- Bradyrhizobium sp. (strain ORS 278): cysD (A4YYA7)
- Brucella abortus (strain 2308): cysD (Q2YP46)
- Brucella abortus biovar 1 (strain 9-941): cysD (Q57FI5)
- Brucella anthropi (strain ATCC 49188 / DSM 6882 / CCUG 24695 / JCM 21032 / LMG 3331 / NBRC 15819 / NCTC 12168 / Alc 37) (Ochrobactrum anthropi): cysD (A6WVC7)
- Brucella canis (strain ATCC 23365 / NCTC 10854 / RM-666): cysD (A9M7D7)
- Brucella melitensis biotype 1 (strain ATCC 23456 / CCUG 17765 / NCTC 10094 / 16M): cysD (Q8YEX2)
- Brucella melitensis biotype 2 (strain ATCC 23457): cysD (C0RGP5)
- Brucella ovis (strain ATCC 25840 / 63/290 / NCTC 10512): cysD (A5VNC5)
- Brucella suis (strain ATCC 23445 / NCTC 10510): cysD (B0CJ51)
- Brucella suis biovar 1 (strain 1330): cysD (Q8G2W6)
- Buchnera aphidicola subsp. Acyrthosiphon pisum (strain 5A): cysD (B8D9K2), cysN (B8D9K1)
- Buchnera aphidicola subsp. Acyrthosiphon pisum (strain APS) (Acyrthosiphon pisum symbiotic bacterium): cysD (P57499), cysN (P57498)
- Buchnera aphidicola subsp. Acyrthosiphon pisum (strain Tuc7): cysD (B8D7V4), cysN (B8D7V3)
- Burkholderia lata (strain ATCC 17760 / DSM 23089 / LMG 22485 / NCIMB 9086 / R18194 / 383): cysD (Q39EM7)
- Caenorhabditis elegans: pps-1 (A0A061AE05)
- Candida albicans (strain SC5314 / ATCC MYA-2876) (Yeast): MET3 (Q9Y872)
- Candida glabrata (strain ATCC 2001 / BCRC 20586 / JCM 3761 / NBRC 0622 / NRRL Y-65 / CBS 138) (Yeast) (Nakaseomyces glabratus): MET3 (Q6FXQ8)
- Carboxydothermus hydrogenoformans (strain ATCC BAA-161 / DSM 6008 / Z-2901): sat (Q3A8R0)
- Caulobacter sp. (strain K31): cysD (B0T3J3)
- Caulobacter vibrioides (strain ATCC 19089 / CIP 103742 / CB 15) (Caulobacter crescentus): cysD (Q9A881)
- Cavia porcellus (Guinea pig): PAPSS1 (O54820)
- Cellvibrio japonicus (strain Ueda107) (Pseudomonas fluorescens subsp. cellulosa): cysN (B3PII1)
- Cenarchaeum symbiosum (strain A): sat (A0RYU6)
- Chaetomium globosum (strain ATCC 6205 / CBS 148.51 / DSM 1962 / NBRC 6347 / NRRL 1970) (Soil fungus): MET3 (Q2H454)
- Chelativorans sp. (strain BNC1): cysD (Q11K42)
- Chlorobaculum tepidum (strain ATCC 49652 / DSM 12025 / NBRC 103806 / TLS) (Chlorobium tepidum): sat (Q8KE30)
- Chlorobium chlorochromatii (strain CaD3): sat (Q3AQ83)
- Chlorobium phaeobacteroides (strain BS1): sat (B3ELG8)
- Chlorobium phaeovibrioides (strain DSM 265 / 1930) (Prosthecochloris vibrioformis (strain DSM 265)): cysD (A4SDU0)
- Chloroflexus aurantiacus (strain ATCC 29364 / DSM 637 / Y-400-fl): sat (B9LKB9)
- Chloroflexus aurantiacus (strain ATCC 29366 / DSM 635 / J-10-fl): sat (A9WFJ2)
- Chromobacterium violaceum (strain ATCC 12472 / DSM 30191 / JCM 1249 / CCUG 213 / NBRC 12614 / NCIMB 9131 / NCTC 9757 / MK): cysD (Q7NVN6), cysN (Q7NVN5)
- Chromohalobacter israelensis (strain ATCC BAA-138 / DSM 3043 / CIP 106854 / NCIMB 13768 / 1H11) (Chromohalobacter salexigens): cysD1 (Q1QWX0), cysD2 (Q1QUF8), cysN (Q1QUF9)
- Citrifermentans bemidjiense (strain ATCC BAA-1014 / DSM 16622 / JCM 12645 / Bem) (Geobacter bemidjiensis): cysD (B5EF56)
- Citrobacter koseri (strain ATCC BAA-895 / CDC 4225-83 / SGSC4696): cysD (A8ANW6), cysN (A8ANW5)
- Coccidioides immitis (strain RS) (Valley fever fungus): MET3 (Q1EAF9)
- Colwellia psychrerythraea (strain 34H / ATCC BAA-681) (Vibrio psychroerythus): cysD (Q483A0), cysN (Q482Z9)
- Cronobacter sakazakii (strain ATCC BAA-894) (Enterobacter sakazakii): cysD (A7MJ68), cysN (A7MJ69)
- Cryptococcus deneoformans (strain B-3501A) (Cryptococcus neoformans var. neoformans serotype D): MET3 (P0CN05)
- Cryptococcus deneoformans (strain JEC21 / ATCC MYA-565) (Cryptococcus neoformans var. neoformans serotype D): MET3 (P0CN04)
- Cryptococcus neoformans (strain H99 / ATCC 208821 / CBS 10515 / FGSC 9487) (Cryptococcus neoformans var. grubii serotype A): MET3 (Q8TG24)
- Debaryomyces hansenii (strain ATCC 36239 / CBS 767 / BCRC 21394 / JCM 1990 / NBRC 0083 / IGC 2968) (Yeast) (Torulaspora hansenii): MET3 (Q6BSU5)
- Deinococcus deserti (strain DSM 17065 / CIP 109153 / LMG 22923 / VCD115): sat (C1CVW9)
- Deinococcus geothermalis (strain DSM 11300 / CIP 105573 / AG-3a): sat (Q1IYH9)
- Deinococcus radiodurans (strain ATCC 13939 / DSM 20539 / JCM 16871 / CCUG 27074 / LMG 4051 / NBRC 15346 / NCIMB 9279 / VKM B-1422 / R1): sat (P56864)
- Desulfatibacillum aliphaticivorans: sat (B8FB52)
- Desulforamulus reducens (strain ATCC BAA-1160 / DSM 100696 / MI-1) (Desulfotomaculum reducens): sat (A4J272)
- Desulforudis audaxviator (strain MP104C): sat (B1I3M7)
- Desulfovibrio desulfuricans (strain ATCC 27774 / DSM 6949 / MB): sat (B8J4A8)
- Ectopseudomonas mendocina (strain ymp) (Pseudomonas mendocina): cysD (A4XQP2)
- Entamoeba histolytica (strain ATCC 30459 / HM-1:IMSS / ABRM): AS (O76156)
- Enterobacter sp. (strain 638): cysD (A4WDV7)
- Eremothecium gossypii (strain ATCC 10895 / CBS 109.51 / FGSC 9923 / NRRL Y-1056) (Yeast) (Ashbya gossypii): MET3 (Q74ZF6)
- Erwinia tasmaniensis (strain DSM 17950 / CFBP 7177 / CIP 109463 / NCPPB 4357 / Et1/99): cysD (B2VG02), cysN (B2VG01)
- Escherichia coli (strain 55989 / EAEC): cysD (B7LEH0), cysN (B7LEG9)
- Escherichia coli (strain ATCC 8739 / DSM 1576 / NBRC 3972 / NCIMB 8545 / WDCM 00012 / Crooks): cysD (B1IUS7), cysN (B1IUS8)
- Escherichia coli (strain K12 / DH10B): cysD (B1XCS8), cysN (B1XCS7)
- Escherichia coli (strain K12 / MC4100 / BW2952): cysD (C4ZZQ6), cysN (C4ZZQ5)
- Escherichia coli (strain K12): cysD (P21156), cysN (P23845)
- Escherichia coli (strain SE11): cysD (B6I6E2), cysN (B6I6E1)
- Escherichia coli (strain SMS-3-5 / SECEC): cysD (B1LQ73), cysN (B1LQ72)
- Escherichia coli (strain UTI89 / UPEC): cysD (Q1R7T9), cysN (Q1R7U0)
- Escherichia coli O127:H6 (strain E2348/69 / EPEC): cysD (B7UHH1), cysN (B7UHH0)
- Escherichia coli O139:H28 (strain E24377A / ETEC): cysD (A7ZQJ6), cysN (A7ZQJ5)
- Escherichia coli O157:H7: cysD (Q8X7X4), cysN (Q8X7X7)
- Escherichia coli O157:H7 (strain EC4115 / EHEC): cysD (B5Z3B4), cysN (B5Z3B3)
- Escherichia coli O17:K52:H18 (strain UMN026 / ExPEC): cysD (B7N6Y2), cysN (B7N6Y1)
- Escherichia coli O1:K1 / APEC: cysD (A1AEU6), cysN (A1AEU5)
- Escherichia coli O45:K1 (strain S88 / ExPEC): cysD (B7MKM6), cysN (B7MKM5)
- Escherichia coli O6:H1 (strain CFT073 / ATCC 700928 / UPEC): cysD (Q8FEJ0), cysN (Q8FEJ1)
- Escherichia coli O6:K15:H31 (strain 536 / UPEC): cysD (Q0TEA6), cysN (Q0TEA7)
- Escherichia coli O7:K1 (strain IAI39 / ExPEC): cysD (B7NT96), cysN (B7NT95)
- Escherichia coli O8 (strain IAI1): cysD (B7LXG4), cysN (B7LXG3)
- Escherichia coli O81 (strain ED1a): cysD (B7MZ53), cysN (B7MZ52)
- Escherichia coli O9:H4 (strain HS): cysD (A8A3N1), cysN (A8A3N0)
- Escherichia fergusonii (strain ATCC 35469 / DSM 13698 / CCUG 18766 / IAM 14443 / JCM 21226 / LMG 7866 / NBRC 102419 / NCTC 12128 / CDC 0568-73): cysD (B7LWK3), cysN (B7LWK4)
- Francisella tularensis subsp. novicida (strain ATCC 15482 / CCUG 33449 / U112): cysN (A0Q6F0)
- Francisella tularensis subsp. tularensis (strain FSC 198): cysN (Q14HG2)
- Francisella tularensis subsp. tularensis (strain SCHU S4 / Schu 4): cysN (Q5NG10)
- Francisella tularensis subsp. tularensis (strain WY96-3418): cysN (A4IXZ5)
- Geobacillus kaustophilus (strain HTA426): sat (Q5L2Y0)
- Geobacillus sp. (strain WCH70): sat (C5D5A6)
- Geobacillus thermodenitrificans (strain NG80-2): sat (A4IKB5)
- Geobacter metallireducens (strain ATCC 53774 / DSM 7210 / GS-15): cysD (Q39RP7)
- Geobacter sp. (strain M21): cysD (C6E751)
- Geotalea daltonii (strain DSM 22248 / JCM 15807 / FRC-32) (Geobacter daltonii): cysD (B9M197)
- Geotalea uraniireducens (strain Rf4) (Geobacter uraniireducens): cysD (A5G8G3)
- Gibberella zeae (strain ATCC MYA-4620 / CBS 123657 / FGSC 9075 / NRRL 31084 / PH-1) (Wheat head blight fungus) (Fusarium graminearum): MET3 (Q4I1N3)
- Gillisella ampelina (strain ATCC BAA-846 / DSM 112012 / S4) (Agrobacterium vitis): cysD (B9JT86)
- Gloeobacter violaceus (strain ATCC 29082 / PCC 7421): sat (Q7NLN7)
- Hahella chejuensis (strain KCTC 2396): cysD (Q2SBG0)
- Halorhodospira halophila (strain DSM 244 / SL1) (Ectothiorhodospira halophila (strain DSM 244 / SL1)): cysD (A1WZK4)
- Halothermothrix orenii (strain H 168 / OCM 544 / DSM 9562): sat (B8D0S5)
- Homo sapiens (Human): PAPSS1 (O43252), PAPSS2 (O95340)
- Hyperthermus butylicus (strain DSM 5456 / JCM 9403 / PLM1-5): sat (A2BMW0)
- Hyphomonas neptunium (strain ATCC 15444): cysD (Q0C438)
- Ignicoccus hospitalis (strain KIN4/I / DSM 18386 / JCM 14125): sat (A8AB48)
- Klebsiella pneumoniae subsp. pneumoniae (strain ATCC 700721 / MGH 78578): cysD (A6TD44)
- Klebsiella variicola (strain 342) (Klebsiella pneumoniae): cysD (B5XV29)
- Kluyveromyces lactis (strain ATCC 8585 / CBS 2359 / DSM 70799 / NBRC 1267 / NRRL Y-1140 / WM37) (Yeast) (Candida sphaerica): MET3 (Q6CNU6)
- Lactiplantibacillus plantarum (strain ATCC BAA-793 / NCIMB 8826 / WCFS1) (Lactobacillus plantarum): sat (Q88X61)
- Laribacter hongkongensis (strain HLHK9): cysN (C1D890)
- Lysinibacillus sphaericus (strain C3-41): sat (B1HXC8)
- Magnetococcus marinus (strain ATCC BAA-1437 / JCM 17883 / MC-1): cysD (A0L6E2)
- Maricaulis maris (strain MCS10) (Caulobacter maris): cysD (Q0ALV0)
- Marinobacter nauticus (strain ATCC 700491 / DSM 11845 / VT8) (Marinobacter aquaeolei): cysD1 (A1U3Y0), cysD2 (A1U490)
- Marinomonas sp. (strain MWYL1): cysD (A6VXC5)
- Mesorhizobium japonicum (strain LMG 29417 / CECT 9101 / MAFF 303099) (Mesorhizobium loti (strain MAFF 303099)): cysD (Q985Q5)
- Methylobacterium nodulans (strain LMG 21967 / CNCM I-2342 / ORS 2060): cysD (B8IRX8)
- Methylobacterium radiotolerans (strain ATCC 27329 / DSM 1819 / JCM 2831 / NBRC 15690 / NCIMB 10815 / 0-1): cysD (B1LSA1)
- Methylobacterium sp. (strain 4-46): cysD (B0U8Y5)
- Methylococcus capsulatus (strain ATCC 33009 / NCIMB 11132 / Bath): cysD (Q604B7)
- Methylorubrum extorquens (strain CM4 / NCIMB 13688) (Methylobacterium extorquens): cysD (B7L0Y0), cysN (B7L0X9)
- Methylorubrum extorquens (strain PA1) (Methylobacterium extorquens): cysD (A9W4X2), cysN (A9W4X1)
- Methylorubrum populi (strain ATCC BAA-705 / NCIMB 13946 / BJ001) (Methylobacterium populi): cysD (B1Z7C1), cysN (B1Z7C0)
- Microcystis aeruginosa (strain NIES-843 / IAM M-2473): sat (B0JW81)
- Mucor circinelloides f. lusitanicus (Mucor racemosus var. lusitanicus): MET3 (Q8J0I4)
- Mus musculus (Mouse): Papss1 (Q60967), Papss2 (O88428)
- Mycobacterium bovis (strain ATCC BAA-935 / AF2122/97): cysD (P65671)
- Mycobacterium bovis (strain BCG / Pasteur 1173P2): cysD (A1KI72)
- Mycobacterium sp. (strain JLS): cysD (A3Q3I2)
- Mycobacterium sp. (strain KMS): cysD (A1UK27)
- Mycobacterium sp. (strain MCS): cysD (Q1B510)
- Mycobacterium tuberculosis (strain ATCC 25177 / H37Ra): cysD (A5U1Y3)
- Mycobacterium tuberculosis (strain ATCC 25618 / H37Rv): cysD (P9WIK1), cysNC (P9WNM5)
- Mycobacterium tuberculosis (strain CDC 1551 / Oshkosh): cysD (P9WIK0), cysNC (P9WNM4)
- Mycolicibacterium gilvum (strain PYR-GCK) (Mycobacterium gilvum (strain PYR-GCK)): cysD (A4T8Q2)
- Mycolicibacterium vanbaalenii (strain DSM 7251 / JCM 13017 / BCRC 16820 / KCTC 9966 / NRRL B-24157 / PYR-1) (Mycobacterium vanbaalenii): cysD (A1TDE9)
- Mycosarcoma maydis (Corn smut fungus) (Ustilago maydis): MET3 (Q4P460)
- Myxococcus xanthus (strain DK1622): cysD (Q1D9W6)
- Neurospora crassa (strain ATCC 24698 / 74-OR23-1A / CBS 708.71 / DSM 1257 / FGSC 987): cys-11 (Q7SE75)
- Nitrosopumilus maritimus (strain SCM1): sat (A9A541)
- Nocardia farcinica (strain IFM 10152): cysD (Q5YUA1)
- Nostoc punctiforme (strain ATCC 29133 / PCC 73102): sat (B2J5M3)
- Oceanobacillus iheyensis (strain DSM 14371 / CIP 107618 / JCM 11309 / KCTC 3954 / HTE831): sat (Q8EQN5)
- Parabacteroides distasonis (strain ATCC 8503 / DSM 20701 / CIP 104284 / JCM 5825 / NCTC 11152): cysD (A6LA51)
- Parastagonospora nodorum (strain SN15 / ATCC MYA-4574 / FGSC 10173) (Glume blotch fungus) (Phaeosphaeria nodorum): MET3 (Q0V6P9)
- Pectobacterium atrosepticum (strain SCRI 1043 / ATCC BAA-672) (Erwinia carotovora subsp. atroseptica): cysD (Q6D1A5)
- Pectobacterium carotovorum subsp. carotovorum (strain PC1): cysD (C6DDH0)
- Pelodictyon phaeoclathratiforme (strain DSM 5477 / BU-1): sat (B4SAM9)
- Pelotomaculum thermopropionicum (strain DSM 13744 / JCM 10971 / SI): sat (A5D5R7)
- Penicillium chrysogenum (Penicillium notatum): met3 (Q12650)
- Persephonella marina (strain DSM 14350 / EX-H1): sat (C0QSU0)
- Petrotoga mobilis (strain DSM 10674 / SJ95): sat (A9BFU2)
- Phocaeicola vulgatus (strain ATCC 8482 / DSM 1447 / JCM 5826 / CCUG 4940 / NBRC 14291 / NCTC 11154) (Bacteroides vulgatus): cysD (A6KXG8)
- Photobacterium profundum (strain SS9): cysD (Q6LM68), cysN (Q6LM69)
- Photorhabdus laumondii subsp. laumondii (strain DSM 15139 / CIP 105565 / TT01) (Photorhabdus luminescens subsp. laumondii): cysD (Q7N8L1), cysN (Q7N8L0)
- Picosynechococcus sp. (strain ATCC 27264 / PCC 7002 / PR-6) (Agmenellum quadruplicatum): sat (B1XLP7)
- Populus euphratica (Euphrates poplar): P84547
- Proteus mirabilis (strain HI4320): cysD (B4F231)
- Pseudoalteromonas atlantica (strain T6c / ATCC BAA-1087): cysD (Q15VB5), cysN (Q15VB8)
- Pseudoalteromonas translucida (strain TAC 125): cysD (Q3ILR0)
- Pseudomonas aeruginosa (strain ATCC 15692 / DSM 22644 / CIP 104116 / JCM 14847 / LMG 12228 / 1C / PRS 101 / PAO1): cysD (O50273), cysNC (O50274)
- Pseudomonas aeruginosa (strain LESB58): cysD (B7UZY2)
- Pseudomonas aeruginosa (strain UCBPP-PA14): cysD (Q02GZ8)
- Pseudomonas entomophila (strain DSM 28517 / CCUG 61470 / CECT 7985 / L48): cysD (Q1I585)
- Pseudomonas fluorescens (strain ATCC BAA-477 / NRRL B-23932 / Pf-5): cysD (Q4KI67)
- Pseudomonas fluorescens (strain Pf0-1): cysD (Q3KHY6)
- Pseudomonas fluorescens (strain SBW25): cysD (C3KDP1)
- Pseudomonas paraeruginosa (strain DSM 24068 / PA7) (Pseudomonas aeruginosa (strain PA7)): cysD (A6VBB6)
- Pseudomonas putida (strain ATCC 47054 / DSM 6125 / CFBP 8728 / NCIMB 11950 / KT2440): cysD (Q88NA9)
- Pseudomonas putida (strain ATCC 700007 / DSM 6899 / JCM 31910 / BCRC 17059 / LMG 24140 / F1): cysD (A5W8T2)
- Pseudomonas putida (strain GB-1): cysD (B0KGN7)
- Pseudomonas putida (strain W619): cysD (B1J166)
- Pseudomonas savastanoi pv. phaseolicola (strain 1448A / Race 6) (Pseudomonas syringae pv. phaseolicola (strain 1448A / Race 6)): cysD (Q48ED3)
- Pseudomonas syringae pv. syringae (strain B728a): cysD (Q4ZNW4)
- Pseudomonas syringae pv. tomato (strain ATCC BAA-871 / DC3000): cysD (Q87WW0)
- Psychrobacter arcticus (strain DSM 17307 / VKM B-2377 / 273-4): sat (Q4FST7)
- Psychrobacter cryohalolentis (strain ATCC BAA-1226 / DSM 17306 / VKM B-2378 / K5): sat (Q1QAY1)
- Psychrobacter sp. (strain PRwf-1): sat (A5WEH0)
- Psychromonas ingrahamii (strain DSM 17664 / CCUG 51855 / 37): cysD (A1ST25), cysN (A1ST27)
- Pyrococcus abyssi (strain GE5 / Orsay): sat (P56863)
- Pyropia yezoensis (Susabi-nori) (Porphyra yezoensis): atps (Q60FC6)
- Rhizobium etli (strain ATCC 51251 / DSM 11541 / JCM 21823 / NBRC 15573 / CFN 42): cysD (Q2KB48)
- Rhizobium etli (strain CIAT 652): cysD (B3PTD3)
- Rhizobium johnstonii (strain DSM 114642 / LMG 32736 / 3841) (Rhizobium leguminosarum bv. viciae): cysD (Q1MJV3)
- Rhizobium leguminosarum bv. trifolii (strain WSM2304): cysD (B5ZUF6)
- Rhizobium meliloti (strain 1021) (Ensifer meliloti) (Sinorhizobium meliloti): cysD (P56892), cysN (P56893), nodP (P13441), nodQ (P13442)
- Rhizobium rhizogenes (strain K84 / ATCC BAA-868) (Agrobacterium radiobacter): cysD (B9JB96), cysN (B9JB95)
- Rhizobium sp. (strain BR816): nodP (O07308), nodQ (O07309)
- Rhizobium sp. (strain N33): nodP (P72338), nodQ (P72339)
- Rhizobium tropici: cysD (O33580), cysN (O33581), nodP (P52995), nodQ (P52978)
- Rhodopirellula baltica (strain DSM 10527 / NCIMB 13988 / SH1): cysNC (Q7UMW2)
- Rhodopseudomonas palustris (strain BisA53): cysD (Q07UU1)
- Rhodopseudomonas palustris (strain BisB18): cysD (Q21D94)
- Rhodospirillum rubrum (strain ATCC 11170 / ATH 1.1.1 / DSM 467 / LMG 4362 / NCIMB 8255 / S1): cysD (Q2RS06)
- Riftia pachyptila sulfur-oxidizing endosymbiont: sat (Q54506)
- Rippkaea orientalis (strain PCC 8801 / RF-1) (Cyanothece sp. (strain PCC 8801)): sat (B7JVS6)
- Rubrobacter xylanophilus (strain DSM 9941 / JCM 11954 / NBRC 16129 / PRD-1): sat (Q1AXE5)
- Ruthia magnifica subsp. Calyptogena magnifica: sat (A1AVC7)
- Saccharomyces cerevisiae (strain ATCC 204508 / S288c) (Baker's yeast): MET3 (P08536)
- Saccharophagus degradans (strain 2-40 / ATCC 43961 / DSM 17024): cysD (Q21IS4), cysN (Q21IS6)
- Salmonella agona (strain SL483): cysD (B5F416), cysN (B5F415)
- Salmonella arizonae (strain ATCC BAA-731 / CDC346-86 / RSK2980): cysD (A9MF23), cysN (A9MF24)
- Salmonella choleraesuis (strain SC-B67): cysD (Q57KI9), cysN (Q57KJ0)
- Salmonella dublin (strain CT_02021853): cysD (B5FTT0), cysN (B5FTS9)
- Salmonella enteritidis PT4 (strain P125109): cysD (B5QW23), cysN (B5QW22)
- Salmonella gallinarum (strain 287/91 / NCTC 13346): cysD (B5RDQ8), cysN (B5RDQ7)
- Salmonella heidelberg (strain SL476): cysD (B4TFX2), cysN (B4TFX1)
- Salmonella newport (strain SL254): cysD (B4T462), cysN (B4T461)
- Salmonella paratyphi A (strain AKU_12601): cysD (B5BEY9), cysN (B5BEY8)
- Salmonella paratyphi A (strain ATCC 9150 / SARB42): cysD (Q5PEH1), cysN (Q5PEH2)
- Salmonella paratyphi B (strain ATCC BAA-1250 / SPB7): cysD (A9N2D9), cysN (A9N2D8)
- Salmonella paratyphi C (strain RKS4594): cysN (C0PXB1)
- Salmonella schwarzengrund (strain CVM19633): cysD (B4TTW6), cysN (B4TTW5)
- Salmonella typhi: cysD (P65673), cysN (Q8Z470)
- Salmonella typhimurium (strain LT2 / SGSC1412 / ATCC 700720): cysD (P65672), cysN (Q8ZMF5)
- Schizosaccharomyces pombe (strain 972 / ATCC 24843) (Fission yeast): sua1 (P78937)
- Serratia proteamaculans (strain 568): cysD (A8G9Y4)
- Shewanella amazonensis (strain ATCC BAA-1098 / SB2B): cysD (A1S9N7)
- Shewanella baltica (strain OS155 / ATCC BAA-1091): cysD (A3D822)
- Shewanella baltica (strain OS185): cysD (A6WJU3)
- Shewanella baltica (strain OS195): cysD (A9L389)
- Shewanella baltica (strain OS223): cysD (B8EE60)
- Shewanella denitrificans (strain OS217 / ATCC BAA-1090 / DSM 15013): cysD (Q12QM9)
- Shewanella frigidimarina (strain NCIMB 400): cysD (Q07Y91)
- Shewanella halifaxensis (strain HAW-EB4): cysD (B0TTD5)
- Shewanella loihica (strain ATCC BAA-1088 / PV-4): cysD (A3QCU1)
- Shewanella oneidensis (strain ATCC 700550 / JCM 31522 / CIP 106686 / LMG 19005 / NCIMB 14063 / MR-1): cysD (Q8EB09), cysN (Q8EB10)
- Shewanella pealeana (strain ATCC 700345 / ANG-SQ1): cysD (A8H0A3)
- Shewanella piezotolerans (strain WP3 / JCM 13877): cysD (B8CSV0)
- Shewanella putrefaciens (strain CN-32 / ATCC BAA-453): cysD (A4Y9X3)
- Shewanella sediminis (strain HAW-EB3): cysD1 (A8FXJ5), cysD2 (A8FXM2)
- Shewanella sp. (strain ANA-3): cysD (A0KTI2)
- Shewanella sp. (strain MR-4): cysD (Q0HFM4)
- Shewanella sp. (strain MR-7): cysD (Q0HYA6)
- Shewanella sp. (strain W3-18-1): cysD (A1RGF7)
- Shewanella woodyi (strain ATCC 51908 / MS32): cysD (B1KMH3), cysN (B1KMH4)
- Shigella boydii serotype 18 (strain CDC 3083-94 / BS512): cysD (B2TZH9), cysN (B2TZI0)
- Shigella boydii serotype 4 (strain Sb227): cysD (Q31XB4), cysN (Q31XB3)
- Shigella dysenteriae serotype 1 (strain Sd197): cysD (Q32CH8), cysN (Q32CH9)
- Shigella flexneri: cysD (P59740), cysN (Q83JX8)
- Shigella flexneri serotype 5b (strain 8401): cysD (Q0T1I3), cysN (Q0T1I2)
- Shigella sonnei (strain Ss046): cysD (Q3YYB0), cysN (Q3YYB1)
- Shouchella clausii (strain KSM-K16) (Alkalihalobacillus clausii): sat (Q5WKF4)
- Sodalis glossinidius (strain morsitans): cysD (Q2NVM9), cysN (Q2NVM8)
- Sorangium cellulosum (strain So ce56) (Polyangium cellulosum (strain So ce56)): sat1/cysC1 (A9ENT2), sat2/cysC2 (A9G7W0)
- Staphylococcus carnosus (strain TM300): sat (B9DLL5)
- Staphylococcus epidermidis (strain ATCC 12228 / FDA PCI 1200): sat (Q8CR03)
- Staphylococcus epidermidis (strain ATCC 35984 / DSM 28319 / BCRC 17069 / CCUG 31568 / BM 3577 / RP62A): sat (Q5HL01)
- Staphylococcus haemolyticus (strain JCSC1435): sat (Q4L9E7)
- Staphylococcus saprophyticus subsp. saprophyticus (strain ATCC 15305 / DSM 20229 / NCIMB 8711 / NCTC 7292 / S-41): sat (Q49UM4)
- Staphylothermus marinus (strain ATCC 43588 / DSM 3639 / JCM 9404 / F1): sat (A3DLD9)
- Streptomyces lavendulae: mmcV (Q9X5U0)
- Stutzerimonas stutzeri (strain A1501) (Pseudomonas stutzeri): cysD (A4VIE6)
- Sulfurimonas denitrificans (strain ATCC 33889 / DSM 1251) (Thiomicrospira denitrificans (strain ATCC 33889 / DSM 1251)): cysD (Q30U93)
- Sulfurovum sp. (strain NBC37-1): cysD (A6QB13), cysN (A6QB12)
- Symbiobacterium thermophilum (strain DSM 24528 / JCM 14929 / IAM 14863 / T): sat (Q67QB5)
- Synechococcus elongatus (strain ATCC 33912 / PCC 7942 / FACHB-805) (Anacystis nidulans R2): sat (Q31RJ2)
- Synechococcus sp. (strain ATCC 27144 / PCC 6301 / SAUG 1402/1) (Anacystis nidulans): sat (Q5N2R3)
- Synechococcus sp. (strain JA-3-3Ab) (Cyanobacteria bacterium Yellowstone A-Prime): sat (Q2JU97)
- Synechocystis sp. (strain ATCC 27184 / PCC 6803 / Kazusa): sat (P74241)
- Syntrophobacter fumaroxidans (strain DSM 10017 / MPOB): sat (A0LH38)
- Syntrophotalea carbinolica (strain DSM 2380 / NBRC 103641 / GraBd1) (Pelobacter carbinolicus): cysD (Q3A3P5)
- Teredinibacter turnerae (strain ATCC 39867 / T7901): cysN (C5BSJ5)
- Thermococcus onnurineus (strain NA1): sat (B6YUW9)
- Thiobacillus denitrificans (strain ATCC 25259 / T1): sat (Q3SEZ6)
- Tolumonas auensis (strain DSM 9187 / NBRC 110442 / TA 4): cysN (C4LAG3)
- Trichlorobacter lovleyi (strain ATCC BAA-1151 / DSM 17278 / SZ) (Geobacter lovleyi): cysD (B3E8X9)
- Trichodesmium erythraeum (strain IMS101): sat (Q111K4)
- Trichormus variabilis (strain ATCC 29413 / PCC 7937) (Anabaena variabilis): sat (Q3MAI6)
- Urechis caupo (Innkeeper worm) (Spoonworm): Q27128
- Vesicomyosocius okutanii subsp. Calyptogena okutanii (strain HA): sat (A5CXS6)
- Vibrio atlanticus (strain LGP32) (Vibrio splendidus (strain Mel32)): cysD (B7VKY3), cysN (B7VKY2)
- Vibrio campbellii (strain ATCC BAA-1116): cysD (A7MWG4), cysN (A7MWE9)
- Vibrio cholerae serotype O1 (strain ATCC 39315 / El Tor Inaba N16961): cysD (Q9KP19), cysN (Q9KP20)
- Vibrio cholerae serotype O1 (strain ATCC 39541 / Classical Ogawa 395 / O395): cysD (A5F579), cysN (A5F578)
- Vibrio cholerae serotype O1 (strain M66-2): cysD (C3LRM2), cysN (C3LRM1)
- Vibrio parahaemolyticus serotype O3:K6 (strain RIMD 2210633): cysD (Q87SY0), cysN (Q87SX9)
- Vibrio vulnificus (strain CMCP6): cysD (Q8DE72), cysN (Q8DE73)
- Vibrio vulnificus (strain YJ016): cysD (Q7MPF3), cysN (Q7MPF2)
- Xanthomonas campestris pv. campestris (strain 8004): cysD (Q4UY06)
- Xanthomonas campestris pv. campestris (strain ATCC 33913 / DSM 3586 / NCPPB 528 / LMG 568 / P 25): cysD (Q8P610)
- Xanthomonas campestris pv. campestris (strain B100): cysD (B0RPG8)
- Xanthomonas citri pv. citri (strain 306): cysD (Q8PHD0)
- Xanthomonas euvesicatoria pv. vesicatoria (strain 85-10) (Xanthomonas campestris pv. vesicatoria): cysD (Q3BPY6)
- Xanthomonas oryzae pv. oryzae (strain MAFF 311018): cysD (Q2P0H4)
- Xanthomonas oryzae pv. oryzae (strain PXO99A): cysD (B2SI03)
- Xylella fastidiosa (strain 9a5c): cysD (Q9PD79), cysNC (Q9PD78)
- Xylella fastidiosa (strain Temecula1 / ATCC 700964): cysD (Q87DG8), cysNC (Q87DG7)
- Yarrowia lipolytica (strain CLIB 122 / E 150) (Yeast) (Candida lipolytica): MET3 (Q6CFD2)
- Yersinia enterocolitica serotype O:8 / biotype 1B (strain NCTC 13174 / 8081): cysD (A1JJS9), cysN (A1JJT0)
- Yersinia pestis: cysD (Q8ZBP1), cysN (Q8ZBP2)
- Yersinia pestis (strain Pestoides F): cysD (A4TPZ2)
- Yersinia pestis bv. Antiqua (strain Angola): cysD (A9R1C3)
- Yersinia pestis bv. Antiqua (strain Antiqua): cysD (Q1C483)
- Yersinia pestis bv. Antiqua (strain Nepal516): cysD (Q1CLS1)
- Yersinia pseudotuberculosis serotype I (strain IP32953): cysD (Q66EC8), cysN (Q66EC7)
- Yersinia pseudotuberculosis serotype IB (strain PB1/+): cysD (B2K572)
- Yersinia pseudotuberculosis serotype O:1b (strain IP 31758): cysD (A7FLY3), cysN (A7FLY2)
- Yersinia pseudotuberculosis serotype O:3 (strain YPIII): cysD (B1JJG3)
- Zymomonas mobilis subsp. mobilis (strain ATCC 31821 / ZM4 / CP4): cysD (Q5NRM5)
